Organism: Homo sapiens

Regulation collected from pathway and interaction resources:
1. CEBPA (CCAAT/enhancer-binding protein alpha) induces transcription of [this gene product] [TransmiR; PMID 26404754]
2. HOXA10 (Homeobox protein Hox-A10) induces transcription of [this gene product] [TransmiR; PMID 24736844]
3. MYC (Myc proto-oncogene protein) represses transcription of [this gene product] [TransmiR; PMID 21059911]
4. NFKB1 (Nuclear factor NF-kappa-B p105 subunit) induces transcription of [this gene product] [TransmiR; PMID 26080425]
5. RELA (Transcription factor p65) induces transcription of [this gene product] [TransmiR; PMID 25757558]
6. TP53 (Cellular tumor antigen p53) represses transcription of [this gene product] [TransmiR; PMID 25757558]
7. ZEB1 (Zinc finger E-box-binding homeobox 1) induces transcription of [this gene product] [TransmiR; PMID 24586203]

Target: hsa-miR-100
Identifier: MIMAT0000098